Selenocysteinyl-tRNA(Sec) biosynthesis in Staphylococcus aureus (strain NCTC 8325 / PS 47)

Class: Aminoacyl-tRNA biosynthesis

Sub-pathway: L-seryl-tRNA(Sec) from L-serine and tRNA(Sec)
Step 1 of 1: Serine--tRNA ligase, gene serS (SAOUHSC_00009), UniProt P95689, EC 6.1.1.11
  tRNA(Ser) + L-serine + ATP = L-seryl-tRNA(Ser) + AMP + diphosphate + H(+) [RHEA:12292]
  tRNA(Sec) + L-serine + ATP = L-seryl-tRNA(Sec) + AMP + diphosphate + H(+) [RHEA:42580]
  Location: Cytoplasm
  Function: Catalyzes the attachment of serine to tRNA(Ser). Is also probably able to aminoacylate tRNA(Sec) with serine, to form the misacylated tRNA L-seryl-tRNA(Sec), which will be further converted into selenocysteinyl-tRNA(Sec).
